EC 2.7.7.7: DNA-directed DNA polymerase (BRENDA) (part 16 of 26)
Reaction: a 2'-deoxyribonucleoside 5'-triphosphate + DNAn = diphosphate + DNAn+1

Protein in Saccharolobus solfataricus P2: dbh (Q97W02) [Wang 2008a, Zhang 2009b, Irimia 2010, Fiala 2004a, Irimia 2006, Zang 2006a, Banerjee 2012, Banerjee 2011, Zang 2005, Zang 2006b, Eoff 2007b, Eoff 2007c, Irimia 2007, Zhang 2009e, Zhang 2006, Wang 2006a, Maxwell 2012, Fiala 2004b, Ketkar 2012, Espinoza-Herrera 2013, Ling 2001, Stover 2006, Christov 2009, Lim 2012, Cho 2013]; dbh (Q97W02) [Shanmugam 2013, Stornetta 2013, Wong 2010, Wu 2011, Kokoska 2002, Boudsocq 2004, Perlow-Poehnelt 2007, Fiala 2007a, Beckman 2008, Sherrer 2009, Fiala 2007c, Kirouac 2011, Xing 2008, Trincao 2004, Brenlla 2014, Johnson 2005]; studied in [Zhang 2009c, Brown 2009, Sherrer 2010, Christov 2010, Zhang 2009d, Zhang 2010b, Wang 2006b, Shimizu 2003, Zhang 2009f, Bauer 2013]; dpo3 (P95979) [Bauer 2012]; dbh (P96022) [Boudsocq 2001]; dpo1 (P26811) [Nastopoulos 1998, Mikheikin 2009]; dpo1 (P26811), dbh (Q97W02) [Lin 2012, Xu 2015]; dpo1 (P26811), dpo3 (P95979), dpo2 (Q07635), dbh (Q97W02) [Choi 2011]
Natural substrates and products in Saccharolobus solfataricus P2: deoxynucleoside triphosphate + DNAn -> diphosphate + DNAn+1 [Wang 2008a, Christov 2010, Zang 2006b, Eoff 2007c, Zhang 2009e, Zhang 2006, Beckman 2008, Xu 2015]; deoxynucleoside triphosphate + DNAn -> diphosphate + DNAn+1 (the Y-family DNA polymerases promote mutagenesis through the erroneous incorporation of oxidized dNTPs during DNA synthesis 2-OH-dATP is predominantly incorporated opposite guanine and thymine) [Shimizu 2003]; deoxynucleoside triphosphate + DNAn -> diphosphate + DNAn+1 (the Y-family DNA polymerases promote mutagenesis through the erroneous incorporation of oxidized dNTPs during DNA synthesis. 2-OH-dATP is predominantly incorporated opposite guanine and thymine) [Shimizu 2003]
Substrates and products in Saccharolobus solfataricus P2: deoxynucleoside triphosphate + DNAn -> diphosphate + DNAn+1 [Zhang 2009b, Lin 2012]; DNA 21/41-mer + dTTP -> ? + diphosphate (kinetic mechanism for DNA polymerization is proposed, the enzyme utilizes an induced-fit mechanism to select correct incoming nucleotides) [Fiala 2004a]; deoxynucleoside triphosphate + DNAn -> diphosphate + DNAn+1 (the pre-steady-state kinetic methods is used to determine the base substitution fidelity and mismatch extension fidelity of PolB1) [Zhang 2009c]; the DNA lesion bypass polymerase can bind up to eight base pairs of double-stranded DNA which is entirely in B-type. Thus, the DNA binding cleft of Dpo4 is flexible and can accommodate both A- and B-type oligodeoxyribonucleotide duplexes as well as damaged DNA [Sherrer 2010]; Dpo3 has an active exonuclease proofreading domain, it shows intrinsic exonuclease activity [Bauer 2012]; deoxynucleoside triphosphate + DNAn -> diphosphate + DNAn+1 (products of replication of polycyclic aromatic hydrocarbon-modified DNA by the translesion DNA polymerase Dpo4 are complex) [Zang 2006a]; deoxynucleoside triphosphate + DNAn -> diphosphate + DNAn+1 (translesion synthesis of the 7-(2-oxoheptyl)-1,N2-etheno-2'-deoxyguanosine lesion by the enzyme in 5'-TXG-3' and 5'-CXG-3' local sequence contexts is examined and compared to 1,N2-etheno-2'-deoxyguanosine lesions) [Christov 2010]; deoxynucleoside triphosphate + DNAn -> diphosphate + DNAn+1 (replication bypass studies in vitro reveal that the polymerase inserts dNTPs opposite the (6S,8R,11S)-trans-4-hydroxynonenal-1,N2-dGuo adduct in a sequence-specific manner. If the template 5'-neighbor base is dCyt, the polymerase inserts primarily dGTP. If the template 5'-neighbor base is dThy, the polymerase inserts primarily dATP) [Banerjee 2012]; deoxynucleoside triphosphate + DNAn -> diphosphate + DNAn+1 (the enzyme does not efficiently insert nucleotides opposite to the (6S,8R,11S)-1,N2-deoxyguanosine adduct, consistent with the low levels of Gua->Thy mutations. However it extends past the (6S,8R,11S)-1,N2-deoxyguanosine:dCyd pair. A series of ternary (Dpo4-DNA-dNTP) structures with (6S,8R,11S)-1,N2-deoxyguanosine-adducted templates suggest that during replication, the ring-closed (6S,8R,11S)-1,N2-deoxyguanosine lesion at the active site hinders incorporation of dNTPs opposite the lesion, whereas the ring-opened form of the lesion in the (6S,8R,11S)-1,N2-deoxyguanosine:dCyd pair allows for extension to full-length product) [Banerjee 2012]
Substrates and products in Saccharolobus solfataricus P2: deoxynucleoside triphosphate + DNAn -> diphosphate + DNAn+1 (the enzyme bypasses aflatoxin B1-N7-dG in an error-free manner but conducts error-prone replication past the aflatoxin B1-formamidopyrimidine adduct, including misinsertion of dATP) [Banerjee 2011]; dATP + DNAn -> ? [Zang 2006b, Ketkar 2012, Lim 2012, Choi 2011, Zhang 2009f]; dCTP + DNAn -> ? [Zang 2006b, Lim 2012, Beckman 2008, Choi 2011, Zhang 2009f]; deoxynucleoside triphosphate + DNAn -> diphosphate + DNAn+1 (DNA polymerase IV (Dpo4) shows 90-fold higher incorporation efficiency of dCTP > dATP opposite 8-oxoG and 4-fold higher efficiency of extension beyond an 8-oxoG:C pair than an 8-oxoG:A pair. The catalytic efficiency for these events (with dCTP or C) is similar for G and 8-oxoG templates. Extension beyond an 8-oxoG:C pair is similar to G:C and faster than for an 8-oxoG:A pair, in contrast to other polymerases. dCTP insertion opposite 8-oxoG was lower than for opposite guanine) [Zang 2006b]; deoxynucleoside triphosphate + DNAn -> diphosphate + DNAn+1 (when insertion is opposite an unmodified G, insertion of dATP or dGTP is 1000 less efficient than dCTP. For insertion opposite 8-oxoG, the order of decreasing efficiency is dCTP, dATP, dGTP, with an order of magnitude or more difference in catalytic efficiency (kcat/Km) in each pair of comparisons. The insertion of dCTP opposite G and 8-oxoG shows similar catalytic efficiency, even with differences in the trends for kcat and Km. 90fold higher incorporation efficiency of dCTP compared to dATP opposite 8-oxoG and 4fold higher efficiency of extension beyond an 8-oxoG:C pair than an 8-oxoG:A pair. The catalytic efficiency for these events (with dCTP or C) is similar for G and 8-oxoG templates. The 8-oxoG:C pair shows classic Watson-Crick geometry; the 8-oxoG:A pair is in the syn:anti configuration, with the A hybridized in a Hoogsteen pair with 8-oxoG. With dGTP placed opposite 8-oxoG, pairing was not to the 8-oxoG but to the 5'C (and in classic Watson-Crick geometry), consistent with the low frequency of this frameshiftevent observed in the catalytic assays) [Zang 2006b]; deoxynucleoside triphosphate + DNAn -> diphosphate + DNAn+1 (the rate-constant defining Dpo4-catalyzed incorporation of dCTP is about 6-fold slower for incorporation opposite O6-MeG relative to G. The basis for the decreased rate is revealed by the crystal structure to be formation of a wobble base pairing between O6-MeG and C) [Eoff 2007b]
Substrates and products in Saccharolobus solfataricus P2: deoxynucleoside triphosphate + DNAn -> diphosphate + DNAn+1 (the enzyme shows a limited decrease in catalytic efficiency (kcat/Km) for insertion of dCTP opposite a series of N2-alkylguanine templates of increasing size from (methyl (Me) to (9-anthracenyl)-Me (Anth)). Fidelity is maintained with increasing size up to (2-naphthyl)-Me (Naph). The catalytic efficiency increases slightly going from the N2-NaphG to the N2-AnthG substrate, at the cost of fidelity. A set of oligonucleotides differing only in their N2-substitution at a single G site is used in this study with Dpo4) [Zhang 2009e]; deoxynucleoside triphosphate + DNAn -> diphosphate + DNAn+1 (in the absence of additional cofactor the enzyme is an essentially distributive enzyme that only extends primers by 1-2 nt per binding event. At high enzyme to primer/template ratios, dissociation and rebinding of the enzyme to the primer/template is robust and can lead to the synthesis of polynucleotide chains of several hundred nucleotides in length) [Boudsocq 2001]; deoxynucleoside triphosphate + DNAn -> diphosphate + DNAn+1 (modeling and molecular dynamics simulations for 2'-deoxy-8-[(1-methyl-6-phenyl-1H-imidazo[4,5-b]pyridin-2-yl)amino]guanosine suggest that the adduct would increase the infidelity of Dpo4 and hinder translocation by the enzyme) [Zhang 2006]; deoxynucleoside triphosphate + DNAn -> ? (the enzyme can preferentially insert C opposite N-(deoxyguanosin-8-yl)-2-acetylaminofluorene. An anti glycosidic torsion with C1'-exo deoxyribose conformation allows N-(deoxyguanosin-8-yl)-2-acetylaminofluorene to be WatsonCrick hydrogen-bonded with dCTP with modest polymerase perturbation, but other nucleotides are more distorting) [Wang 2006a]; simulations, based on crystal complexes of Dpo4 are performed, exploring possible transitions and mechanisms associated with Dpo4s catalytic cycle. Dynamics simulations before the nucleotidyl-transfer reaction and simulations after the reaction are performed. Subtle but variable conformational rearrangements in the replication cycle of Sulfolobus solfataricus P2 DNA polymerase IV may accommodate lesion bypass [Wang 2006b]; deoxynucleoside triphosphate + DNAn -> diphosphate + DNAn+1 (the enzyme can efficiently incorporate nucleotides opposite 8-oxoG and extend from an 8-oxoG:C base pair with a mechanism similar to that observed for the replication of undamaged DNA) [Maxwell 2012]; deoxynucleoside triphosphate + DNAn -> diphosphate + DNAn+1 (the fidelity of Dpo4 is in the range of 0.001-0.0001. The ground-state binding affinity of correct nucleotides is 10-50-fold weaker than those of replicative DNA polymerases. The affinity of incorrect nucleotides for Dpo4 is about 2-10-fold weaker than that of correct nucleotides. The mismatched dCTP has an affinity similar to that of the matched nucleotides when it is incorporated against a pyrimidine template base flanked by a 5'-template guanine. The mismatch incorporation rates, regardless of the 5'-template base, are about 2-3 orders of magnitude slower than the incorporation rates for matched nucleotides, which is the predominant contribution to the fidelity of Dpo4) [Fiala 2004b]
Substrates and products in Saccharolobus solfataricus P2: North-methanocarba-dATP + DNAn -> ? (the role of sugar geometry during nucleotide selection is probed by the enzyme from Sulfolobus solfataricus using fixed conformation nucleotide analogues. The enzyme relatively tolerant to the substrate conformation: North-methanocarba-dATP that locks the central ring into a RNA-type (C2'-exo, North) conformation near a C3'-endo pucker or South-methanocarba-dATP that locks the central ring system into a (C3'-exo, South) conformation near a C2'-endo pucker) [Ketkar 2012]; North-methanocarba-dATP + DNAn -> ? (the role of sugar geometry during nucleotide selection is probed by the enzyme from Sulfolobus solfataricus using fixed conformation nucleotide analogues. The enzyme preferentially inserts North-methanocarba-dATP that locks the central ring into a RNA-type (C2'-exo, North) conformation near a C3'-endo pucker compared to a South-methanocarba-dATP that locks the central ring system into a (C3'-exo, South) conformation near a C2'-endo pucker) [Ketkar 2012]; South-methanocarba-dATP + DNAn -> ? (the role of sugar geometry during nucleotide selection is probed by the enzyme from Sulfolobus solfataricus using fixed conformation nucleotide analogues. The enzyme relatively tolerant to the substrate conformation: North-methanocarba-dATP that locks the central ring into a RNA-type (C2'-exo, North) conformation near a C3'-endo pucker or South-methanocarba-dATP that locks the central ring system into a (C3'-exo, South) conformation near a C2'-endo pucker) [Ketkar 2012]; deoxynucleoside triphosphate + DNAn -> diphosphate + DNAn+1 (incorporated of 2-amino-3-methylimidazo[4,5-f]quinoline C8- and N2-dGuo adducts into the G1- and G3-positions of the NarI recognition sequence (5'-G1G2CG3CC-3'), which is a hotspot for arylamine modification. Replication of the C8-adduct at the G3-position results in two-base deletion, whereas error-free bypass and extension is observed at the G1-position. The N2-adduct is bypassed and extended when positioned at the G1-position, and the error-free product is observed. The N2-adduct at the G3-position is more blocking and is bypassed and extended only by Dpo4 to produce an errorfree product. The replication of the 2-amino-3-methylimidazo[4,5-f]quinoline-adducts of dGuo is strongly influenced by the local sequence and the regioisomer of the adduct) [Stover 2006]; dATP + DNAn -> ? (in addition to the correct insertion of dATP opposite the lesion, Dpo4 misincorporates dATP, dGTP, and TTP in an oligonucleotide containing a site-specific N6-(2-deoxy-D-erythro-pentofuranosyl)-2,6-diamino-3,4-dihydro-4-oxo-5-N-methylformamidopyrimidine lesion. dCTP insertion opposite the N6-(2-deoxy-D-erythro-pentofuranosyl)-2,6-diamino-3,4-dihydro-4-oxo-5-N-methylformamidopyrimidine lesion is only 1.4fold lower than insertion opposite an unmodified deoxyguanosine) [Christov 2009]
Substrates and products in Saccharolobus solfataricus P2: dCTP + DNAn -> ? (in addition to the correct insertion of dCTP opposite the lesion, Dpo4 misincorporates dATP, dGTP, and TTP in an oligonucleotide containing a site-specific N6-(2-deoxy-D-erythro-pentofuranosyl)-2,6-diamino-3,4-dihydro-4-oxo-5-N-methylformamidopyrimidine lesion. dCTP insertion opposite the N6-(2-deoxy-D-erythro-pentofuranosyl)-2,6-diamino-3,4-dihydro-4-oxo-5-N-methylformamidopyrimidine lesion is only 1.4fold lower than insertion opposite an unmodified deoxyguanosine) [Christov 2009]; deoxynucleoside triphosphate + DNAn -> diphosphate + DNAn+1 (in addition to the correct insertion of dCTP opposite the lesion, Dpo4 misincorporates dATP, dGTP, and TTP in an oligonucleotide containing a site-specific N6-(2-deoxy-D-erythro-pentofuranosyl)-2,6-diamino-3,4-dihydro-4-oxo-5-N-methylformamidopyrimidine lesion) [Christov 2009]; dGTP + DNAn -> ? (in addition to the correct insertion of dGTP opposite the lesion, Dpo4 misincorporates dATP, dGTP, and TTP in an oligonucleotide containing a site-specific N6-(2-deoxy-D-erythro-pentofuranosyl)-2,6-diamino-3,4-dihydro-4-oxo-5-N-methylformamidopyrimidine lesion. dCTP insertion opposite the N6-(2-deoxy-D-erythro-pentofuranosyl)-2,6-diamino-3,4-dihydro-4-oxo-5-N-methylformamidopyrimidine lesion is only 1.4fold lower than insertion opposite an unmodified deoxyguanosine) [Christov 2009]; dTTP + DNAn -> ? (in addition to the correct insertion of dTTP opposite the lesion, Dpo4 misincorporates dATP, dGTP, and TTP in an oligonucleotide containing a site-specific N6-(2-deoxy-D-erythro-pentofuranosyl)-2,6-diamino-3,4-dihydro-4-oxo-5-N-methylformamidopyrimidine lesion. dCTP insertion opposite the N6-(2-deoxy-D-erythro-pentofuranosyl)-2,6-diamino-3,4-dihydro-4-oxo-5-N-methylformamidopyrimidine lesion is only 1.4fold lower than insertion opposite an unmodified deoxyguanosine) [Christov 2009]; deoxynucleoside triphosphate + DNAn -> diphosphate + DNAn+1 (the enzyme shows little decreases opposite N2-MeG, 13fold decrease opposite N2-BzG but 260-370fold decreases opposite O6-MeG, O6-BzG, and the abasic site site as compared to G. Dpo4 favored correct C insertion opposite opposite N2-MeG, opposite O6-MeG, opposite an abasic site site and oppositeN2-BzG. DNA polymerase Vent (exo-) from Thermococcus litoralis is as or more efficient as polymerase Dpo4 from Sulfolobus solfataricus in synthesis opposite O6-MeG and AP lesions, whereas DNA polymerase Dpo4 from Sulfolobus solfataricus is much or more efficient opposite N2-alkylGs than DNA polymerase Vent (exo-) from Thermococcus litoralis, irrespective of DNA-binding affinity. DNA polymerase Dpo4 strongly favors minor-groove N2-alkylG lesions over major-groove or noninstructive lesions) [Lim 2012]
Substrates and products in Saccharolobus solfataricus P2: dGTP + DNAn -> ? [Lim 2012, Choi 2011, Zhang 2009f]; dTTP + DNAn -> ? [Lim 2012, Choi 2011, Zhang 2009f]; dCTP + DNAn -> ? (dTTP incorporation is the most preferred addition opposite the N6dA-(OH)2butyl-GSH adduct, N6dA-butanetriol adduct, or unmodified dA) [Cho 2013]; deoxynucleoside triphosphate + DNAn -> diphosphate + DNAn+1 (dTTP incorporation is the most preferred addition opposite the N6dA-(OH)2butyl-GSH adduct, N6dA-butanetriol adduct, or unmodified dA) [Cho 2013]; dTTP + DNAn -> ? (dTTP incorporation is the most preferred addition opposite the N6dA-(OH)2butyl-GSH adduct, N6dA-butanetriol adduct, or unmodified dA) [Cho 2013]; deoxynucleoside triphosphate + DNAn -> diphosphate + DNAn+1 (ring-opening of the 3-(2'-deoxy-beta-D-erythro-pentofuranosyl)-5,6,7,8-tetrahydro-8-hydroxypyrimido[1,2-a] purin-10(3H)-one adduct promotes error-free bypass by the Sulfolobus solfataricus DNA polymerase Dpo4) [Shanmugam 2013]; 2-thio-dCTP + DNAn -> ? (dCTP and 5-methyl-dCTP are efficiently incorporated opposite a template guanine but significantly less so opposite a template O6-methylguanine. 2-thio-dCTP is efficiently inserted opposite guanine and is also incorporated opposite O6-methylguanine, to a similar extent as dCTP. Of the dNTPs assayed, dCTP, 5-Me-dCTP, and 2-thio-dCTP display the highest incorporation efficiency opposite O6-methylguanine. dTTP incorporation is favored opposite O6-methylguanine rather than opposite guanine. Hydrophobicity of the incoming dNTP appears to have little influence on the process of nucleotide selection by Dpo4, with hydrogen bonding capacity being a major influence. 8-oxo-dATP and 8-bromo-dATP are not inserted opposite O6-methylguanine and are slowly incorporated opposite guanine. dPTP (i.e. 6H,8H-3,4-dihydro-pyrimido[4,5-c][1,2]oxazin-7-one-8-b-d-2-deoxyribofuranosid-5-triphosphate) is incorporated opposite guanine slightly less efficiently than dCTP and is not incorporated opposite O6-methylguanine) [Stornetta 2013]; 5-methyl-dCTP + DNAn -> ? (dCTP and 5-methyl-dCTP are efficiently incorporated opposite a template guanine but significantly less so opposite a template O6-methylguanine. 2-thio-dCTP is efficiently inserted opposite guanine and is also incorporated opposite O6-methylguanine, to a similar extent as dCTP. Of the dNTPs assayed, dCTP, 5-Me-dCTP, and 2-thio-dCTP display the highest incorporation efficiency opposite O6-methylguanine. dTTP incorporation is favored opposite O6-methylguanine rather than opposite guanine. Hydrophobicity of the incoming dNTP appears to have little influence on the process of nucleotide selection by Dpo4, with hydrogen bonding capacity being a major influence. 8-oxo-dATP and 8-bromo-dATP are not inserted opposite O6-methylguanine and are slowly incorporated opposite guanine. dPTP (i.e. 6H,8H-3,4-dihydro-pyrimido[4,5-c][1,2]oxazin-7-one-8-b-d-2-deoxyribofuranosid-5-triphosphate) is incorporated opposite guanine slightly less efficiently than dCTP and is not incorporated opposite O6-methylguanine) [Stornetta 2013]
Substrates and products in Saccharolobus solfataricus P2: 8-bromo-dATP + DNAn -> ? (dCTP and 5-methyl-dCTP are efficiently incorporated opposite a template guanine but significantly less so opposite a template O6-methylguanine. 2-thio-dCTP is efficiently inserted opposite guanine and is also incorporated opposite O6-methylguanine, to a similar extent as dCTP. Of the dNTPs assayed, dCTP, 5-Me-dCTP, and 2-thio-dCTP display the highest incorporation efficiency opposite O6-methylguanine. dTTP incorporation is favored opposite O6-methylguanine rather than opposite guanine. Hydrophobicity of the incoming dNTP appears to have little influence on the process of nucleotide selection by Dpo4, with hydrogen bonding capacity being a major influence. 8-oxo-dATP and 8-bromo-dATP are not inserted opposite O6-methylguanine and are slowly incorporated opposite guanine. dPTP (i.e. 6H,8H-3,4-dihydro-pyrimido[4,5-c][1,2]oxazin-7-one-8-b-d-2-deoxyribofuranosid-5-triphosphate) is incorporated opposite guanine slightly less efficiently than dCTP and is not incorporated opposite O6-methylguanine) [Stornetta 2013]; dCTP + DNAn -> ? (dCTP and 5-methyl-dCTP are efficiently incorporated opposite a template guanine but significantly less so opposite a template O6-methylguanine. 2-thio-dCTP is efficiently inserted opposite guanine and is also incorporated opposite O6-methylguanine, to a similar extent as dCTP. Of the dNTPs assayed, dCTP, 5-methyl-dCTP, and 2-thio-dCTP display the highest incorporation efficiency opposite O6-methylguanine. dTTP incorporation is favored opposite O6-methylguanine rather than opposite guanine. Hydrophobicity of the incoming dNTP appears to have little influence on the process of nucleotide selection by Dpo4, with hydrogen bonding capacity being a major influence. 8-oxo-dATP and 8-bromo-dATP are not inserted opposite O6-methylguanine and are slowly incorporated opposite guanine. dPTP (i.e. 6H,8H-3,4-dihydro-pyrimido[4,5-c][1,2]oxazin-7-one-8-b-d-2-deoxyribofuranosid-5-triphosphate) is incorporated opposite guanine slightly less efficiently than dCTP and is not incorporated opposite O6-methylguanine) [Stornetta 2013]; dTTP + DNAn -> ? (dCTP and 5-methyl-dCTP are efficiently incorporated opposite a template guanine but significantly less so opposite a template O6-methylguanine. 2-thio-dCTP is efficiently inserted opposite guanine and is also incorporated opposite O6-methylguanine, to a similar extent as dCTP. Of the dNTPs assayed, dCTP, 5-Me-dCTP, and 2-thio-dCTP display the highest incorporation efficiency opposite O6-methylguanine. dTTP incorporation is favored opposite O6-methylguanine rather than opposite guanine. Hydrophobicity of the incoming dNTP appears to have little influence on the process of nucleotide selection by Dpo4, with hydrogen bonding capacity being a major influence. 8-oxo-dATP and 8-bromo-dATP are not inserted opposite O6-methylguanine and are slowly incorporated opposite guanine. dPTP (i.e. 6H,8H-3,4-dihydro-pyrimido[4,5-c][1,2]oxazin-7-one-8-b-d-2-deoxyribofuranosid-5-triphosphate) is incorporated opposite guanine slightly less efficiently than dCTP and is not incorporated opposite O6-methylguanine) [Stornetta 2013]

References:
[Wang 2008a] Wang, Y.; Musser, S.K.; Saleh, S.; Marnett, L.J.; Egli, M.; Stone, M.P. Insertion of dNTPs opposite the 1,N2-propanodeoxyguanosine adduct by Sulfolobus solfataricus P2 DNA polymerase IV (2008), Biochemistry, 47, 7322-7334.
[Zhang 2009b] Zhang, H.; Eoff, R.L.; Kozekov, I.D.; Rizzo, C.J.; Egli, M.; Guengerich, F.P. Structure-function relationships in miscoding by Sulfolobus solfataricus DNA polymerase Dpo4: guanine N2,N2-dimethyl substitution produces inactive and miscoding polymerase complexes (2009), J. Biol. Chem., 284, 17687-17699.
[Irimia 2010] Irimia, A.; Loukachevitch, L.V.; Eoff, R.L.; Guengerich, F.P.; Egli, M. Metal-ion dependence of the active-site conformation of the translesion DNA polymerase Dpo4 from Sulfolobus solfataricus (2010), Acta Crystallogr. Sect. F, 66, 1013-1018.
[Fiala 2004a] Fiala, K.A.; Suo, Z. Mechanism of DNA polymerization catalyzed by Sulfolobus solfataricus P2 DNA polymerase IV (2004), Biochemistry, 43, 2116-2125.
[Irimia 2006] Irimia, A.; Zang, H.; Loukachevitch, L.V.; Eoff, R.L.; Guengerich, F.P.; Egli, M. Calcium is a cofactor of polymerization but inhibits pyrophosphorolysis by the Sulfolobus solfataricus DNA polymerase Dpo4 (2006), Biochemistry, 45, 5949-5956.
[Zhang 2009c] Zhang, L.; Brown, J.A.; Newmister, S.A.; Suo, Z. Polymerization fidelity of a replicative DNA polymerase from the hyperthermophilic archaeon Sulfolobus solfataricus P2 (2009), Biochemistry, 48, 7492-7501.
[Brown 2009] Brown, J.A.; Suo, Z. Elucidating the kinetic mechanism of DNA polymerization catalyzed by Sulfolobus solfataricus P2 DNA polymerase B1 (2009), Biochemistry, 48, 7502-7511.
[Sherrer 2010] Sherrer, S.M.; Beyer, D.C.; Xia, C.X.; Fowler, J.D.; Suo, Z. Kinetic basis of sugar selection by a Y-family DNA polymerase from Sulfolobus solfataricus P2 (2010), Biochemistry, 49, 10179-10186.
[Bauer 2012] Bauer, R.J.; Begley, M.T.; Trakselis, M.A. Kinetics and fidelity of polymerization by DNA polymerase III from Sulfolobus solfataricus (2012), Biochemistry, 51, 1996-2007.
[Zang 2006a] Zang, H.; Chowdhury, G.; Angel, K.C.; Harris, T.M.; Guengerich, F.P. Translesion synthesis across polycyclic aromatic hydrocarbon diol epoxide adducts of deoxyadenosine by Sulfolobus solfataricus DNA polymerase Dpo4 (2006), Chem. Res. Toxicol., 19, 859-867.
[Christov 2010] Christov, P.P.; Petrova, K.V.; Shanmugam, G.; Kozekov, I.D.; Kozekova, A.; Guengerich, F.P.; Stone, M.P.; Rizzo, C.J. Comparison of the in vitro replication of the 7-(2-oxoheptyl)-1,N2-etheno-2-deoxyguanosine and 1,N2-etheno-2-deoxyguanosine lesions by Sulfolobus solfataricus P2 DNA polymerase IV (Dpo4) (2010), Chem. Res. Toxicol., 23, 1330-1341.
[Banerjee 2012] Banerjee, S.; Christov, P.P.; Kozekova, A.; Rizzo, C.J.; Egli, M.; Stone, M.P. Replication bypass of the trans-4-hydroxynonenal-derived (6S,8R,11S)-1,N(2)-deoxyguanosine DNA adduct by the Sulfolobus solfataricus DNA polymerase IV (2012), Chem. Res. Toxicol., 25, 422-435.
[Banerjee 2011] Banerjee, S.; Brown, K.L.; Egli, M.; Stone, M.P. Bypass of aflatoxin B1 adducts by the Sulfolobus solfataricus DNA polymerase IV (2011), J. Am. Chem. Soc., 133, 12556-12568.
[Zang 2005] Zang, H.; Goodenough, A.K.; Choi, J.Y.; Irimia, A.; Loukachevitch, L.V.; Kozekov, I.D.; Angel, K.C.; Rizzo, C.J.; Egli, M.; Guengerich, F.P. DNA adduct bypass polymerization by Sulfolobus solfataricus DNA polymerase Dpo4: analysis and crystal structures of multiple base pair substitution and frameshift products with the adduct 1,N2-ethenoguanine (2005), J. Biol. Chem., 280, 29750-29764.
[Zang 2006b] Zang, H.; Irimia, A.; Choi, J.Y.; Angel, K.C.; Loukachevitch, L.V.; Egli, M.; Guengerich, F.P. Efficient and high fidelity incorporation of dCTP opposite 7,8-dihydro-8-oxodeoxyguanosine by Sulfolobus solfataricus DNA polymerase Dpo4 (2006), J. Biol. Chem., 281, 2358-2372.
[Eoff 2007b] Eoff, R.L.; Irimia, A.; Egli, M.; Guengerich, F.P. Sulfolobus solfataricus DNA polymerase Dpo4 is partially inhibited by "wobble" pairing between O6-methylguanine and cytosine, but accurate bypass is preferred (2007), J. Biol. Chem., 282, 1456-1467.
[Eoff 2007c] Eoff, R.L.; Irimia, A.; Angel, K.C.; Egli, M.; Guengerich, F.P. Hydrogen bonding of 7,8-dihydro-8-oxodeoxyguanosine with a charged residue in the little finger domain determines miscoding events in Sulfolobus solfataricus DNA polymerase Dpo4 (2007), J. Biol. Chem., 282, 19831-19843.
[Irimia 2007] Irimia, A.; Eoff, R.L.; Pallan, P.S.; Guengerich, F.P.; Egli, M. Structure and activity of Y-class DNA polymerase DPO4 from Sulfolobus solfataricus with templates containing the hydrophobic thymine analog 2,4-difluorotoluene (2007), J. Biol. Chem., 282, 36421-36433.
[Zhang 2009d] Zhang, H.; Beckman, J.W.; Guengerich, F.P. Frameshift deletion by Sulfolobus solfataricus P2 DNA polymerase Dpo4 T239W is selective for purines and involves normal conformational change followed by slow phosphodiester bond formation (2009), J. Biol. Chem., 284, 35144-35153.
[Zhang 2009e] Zhang, H.; Eoff, R.L.; Kozekov, I.D.; Rizzo, C.J.; Egli, M.; Guengerich, F.P. Versatility of Y-family Sulfolobus solfataricus DNA polymerase Dpo4 in translesion synthesis past bulky N2-alkylguanine adducts (2009), J. Biol. Chem., 284, 3563-3576.
[Zhang 2010b] Zhang, H.; Guengerich, F.P. Effect of N2-guanyl modifications on early steps in catalysis of polymerization by Sulfolobus solfataricus P2 DNA polymerase Dpo4 T239W (2010), J. Mol. Biol., 395, 1007-1018.
[Boudsocq 2001] Boudsocq, F.; Iwai, S.; Hanaoka, F.; Woodgate, R. Sulfolobus solfataricus P2 DNA polymerase IV (Dpo4): an archaeal DinB-like DNA polymerase with lesion-bypass properties akin to eukaryotic poleta (2001), Nucleic Acids Res., 29, 4607-4616.
[Zhang 2006] Zhang, L.; Rechkoblit, O.; Wang, L.; Patel, D.J.; Shapiro, R.; Broyde, S. Mutagenic nucleotide incorporation and hindered translocation by a food carcinogen C8-dG adduct in Sulfolobus solfataricus P2 DNA polymerase IV (Dpo4): modeling and dynamics studies (2006), Nucleic Acids Res., 34, 3326-3337.
[Wang 2006a] Wang, L.; Broyde, S. A new anti conformation for N-(deoxyguanosin-8-yl)-2-acetylaminofluorene (AAF-dG) allows Watson-Crick pairing in the Sulfolobus solfataricus P2 DNA polymerase IV (Dpo4) (2006), Nucleic Acids Res., 34, 785-795.
[Wang 2006b] Wang, Y.; Arora, K.; Schlick, T. Subtle but variable conformational rearrangements in the replication cycle of Sulfolobus solfataricus P2 DNA polymerase IV (Dpo4) may accommodate lesion bypass (2006), Protein Sci., 15, 135-151.
[Nastopoulos 1998] Nastopoulos, V.; Pisani, F.M.; Savino, C.; Federici, L.; Rossi, M.; Tsernoglou, D. Crystallization and preliminary X-ray diffraction studies of DNA polymerase from the thermophilic archaeon Sulfolobus solfataricus (1998), Acta Crystallogr. Sect. D, 54, 1002-1004.
[Maxwell 2012] Maxwell, B.A.; Suo, Z. Kinetic basis for the differing response to an oxidative lesion by a replicative and a lesion bypass DNA polymerase from Sulfolobus solfataricus (2012), Biochemistry, 51, 3485-3496.
[Fiala 2004b] Fiala, K.A.; Suo, Z. Pre-steady-state kinetic studies of the fidelity of Sulfolobus solfataricus P2 DNA polymerase IV (2004), Biochemistry, 43, 2106-2115.
[Lin 2012] Lin, H.K.; Chase, S.F.; Laue, T.M.; Jen-Jacobson, L.; Trakselis, M.A. Differential temperature-dependent multimeric assemblies of replication and repair polymerases on DNA increase processivity (2012), Biochemistry, 51, 7367-7382.
[Ketkar 2012] Ketkar, A.; Zafar, M.K.; Banerjee, S.; Marquez, V.E.; Egli, M.; Eoff, R.L. Differential furanose selection in the active sites of archaeal DNA polymerases probed by fixed-conformation nucleotide analogues (2012), Biochemistry, 51, 9234-9244.
[Espinoza-Herrera 2013] Espinoza-Herrera, S.J.; Gaur, V.; Suo, Z.; Carey, P.R. Following DNA chain extension and protein conformational changes in crystals of a Y-Family DNA polymerase via Raman crystallography (2013), Biochemistry, 52, 4881.
[Ling 2001] Ling, H.; Boudsocq, F.; Woodgate, R.; Yang, W. Crystal structure of a Y-family DNA polymerase in action: a mechanism for error-prone and lesion-bypass replication (2001), Cell, 107, 91-102.
[Stover 2006] Stover, J.S.; Chowdhury, G.; Zang, H.; Guengerich, F.P.; Rizzo, C.J. Translesion synthesis past the C8- and N2-deoxyguanosine adducts of the dietary mutagen 2-amino-3-methylimidazo[4,5-f]quinoline in the NarI recognition sequence by prokaryotic DNA polymerases (2006), Chem. Res. Toxicol., 19, 1506-1517.
[Christov 2009] Christov, P.P.; Angel, K.C.; Guengerich, F.P.; Rizzo, C.J. Replication past the N5-methyl-formamidopyrimidine lesion of deoxyguanosine by DNA polymerases and an improved procedure for sequence analysis of in vitro bypass products by mass spectrometry (2009), Chem. Res. Toxicol., 22, 1086-1095.
[Lim 2012] Lim, S.; Song, I.; Guengerich, F.P.; Choi, J.Y. Effects of N(2)-alkylguanine, O(6)-alkylguanine, and abasic lesions on DNA binding and bypass synthesis by the euryarchaeal B-family DNA polymerase vent (exo(-)) (2012), Chem. Res. Toxicol., 25, 1699-1707.
[Cho 2013] Cho, S.H.; Guengerich, F.P. Replication past the butadiene diepoxide-derived DNA adduct S-[4-(N(6)-deoxyadenosinyl)-2,3-dihydroxybutyl]glutathione by DNA polymerases (2013), Chem. Res. Toxicol., 26, 1005-1013.
[Shanmugam 2013] Shanmugam, G.; Minko, I.G.; Banerjee, S.; Christov, P.P.; Kozekov, I.D.; Rizzo, C.J.; Lloyd, R.S.; Egli, M.; Stone, M.P. Ring-opening of the gamma-OH-PdG adduct promotes error-free bypass by the Sulfolobus solfataricus DNA polymerase Dpo4 (2013), Chem. Res. Toxicol., 26, 1348-1360.
[Stornetta 2013] Stornetta, A.; Angelov, T.; Guengerich, F.P.; Sturla, S.J. Incorporation of nucleoside probes opposite O6-methylguanine by Sulfolobus solfataricus DNA polymerase Dpo4: importance of hydrogen bonding (2013), Chembiochem, 14, 1634-1639.
[Wong 2010] Wong, J.H.; Brown, J.A.; Suo, Z.; Blum, P.; Nohmi, T.; Ling, H. Structural insight into dynamic bypass of the major cisplatin-DNA adduct by Y-family polymerase Dpo4 (2010), EMBO J., 29, 2059-2069.
[Shimizu 2003] Shimizu, M.; Gruz, P.; Kamiya, H.; Kim, S.R.; Pisani, F.M.; Masutani, C.; Kanke, Y.; Harashima, H.; Hanaoka, F.; Nohmi, T. Erroneous incorporation of oxidized DNA precursors by Y-family DNA polymerases (2003), EMBO Rep., 4, 269-273.
[Wu 2011] Wu, Y.; Wilson, R.C.; Pata, J.D. The Y-family DNA polymerase Dpo4 uses a template slippage mechanism to create single-base deletions (2011), J. Bacteriol., 193, 2630-2636.
[Kokoska 2002] Kokoska, R.J.; Bebenek, K.; Boudsocq, F.; Woodgate, R.; Kunkel, T.A. Low fidelity DNA synthesis by a y family DNA polymerase due to misalignment in the active site (2002), J. Biol. Chem., 277, 19633-19638.
[Boudsocq 2004] Boudsocq, F.; Kokoska, R.J.; Plosky, B.S.; Vaisman, A.; Ling, H.; Kunkel, T.A.; Yang, W.; Woodgate, R. Investigating the role of the little finger domain of Y-family DNA polymerases in low fidelity synthesis and translesion replication (2004), J. Biol. Chem., 279, 32932-32940.
[Perlow-Poehnelt 2007] Perlow-Poehnelt, R.A.; Likhterov, I.; Wang, L.; Scicchitano, D.A.; Geacintov, N.E.; Broyde, S. Increased flexibility enhances misincorporation: temperature effects on nucleotide incorporation opposite a bulky carcinogen-DNA adduct by a Y-family DNA polymerase (2007), J. Biol. Chem., 282, 1397-1408.
[Fiala 2007a] Fiala, K.A.; Hypes, C.D.; Suo, Z. Mechanism of abasic lesion bypass catalyzed by a Y-family DNA polymerase (2007), J. Biol. Chem., 282, 8188-8198.
[Beckman 2008] Beckman, J.W.; Wang, Q.; Guengerich, F.P. Kinetic analysis of correct nucleotide insertion by a Y-family DNA polymerase reveals conformational changes both prior to and following phosphodiester bond formation as detected by tryptophan fluorescence (2008), J. Biol. Chem., 283, 36711-36723.
[Sherrer 2009] Sherrer, S.M.; Brown, J.A.; Pack, L.R.; Jasti, V.P.; Fowler, J.D.; Basu, A.K.; Suo, Z. Mechanistic studies of the bypass of a bulky single-base lesion catalyzed by a Y-family DNA polymerase (2009), J. Biol. Chem., 284, 6379-6388.
[Choi 2011] Choi, J.Y.; Eoff, R.L.; Pence, M.G.; Wang, J.; Martin, M.V.; Kim, E.J.; Folkmann, L.M.; Guengerich, F.P. Roles of the four DNA polymerases of the crenarchaeon Sulfolobus solfataricus and accessory proteins in DNA replication (2011), J. Biol. Chem., 286, 31180-31193.
[Fiala 2007c] Fiala, K.A.; Brown, J.A.; Ling, H.; Kshetry, A.K.; Zhang, J.; Taylor, J.S.; Yang, W.; Suo, Z. Mechanism of template-independent nucleotide incorporation catalyzed by a template-dependent DNA polymerase (2007), J. Mol. Biol., 365, 590-602.
[Zhang 2009f] Zhang, H.; Bren, U.; Kozekov, I.D.; Rizzo, C.J.; Stec, D.F.; Guengerich, F.P. Steric and electrostatic effects at the C2 atom substituent influence replication and miscoding of the DNA deamination product deoxyxanthosine and analogs by DNA polymerases (2009), J. Mol. Biol., 392, 251-269.
[Kirouac 2011] Kirouac, K.N.; Suo, Z.; Ling, H. Structural mechanism of ribonucleotide discrimination by a Y-family DNA polymerase (2011), J. Mol. Biol., 407, 382-390.
[Bauer 2013] Bauer, R.J.; Wolff, I.D.; Zuo, X.; Lin, H.K.; Trakselis, M.A. Assembly and distributive action of an archaeal DNA polymerase holoenzyme (2013), J. Mol. Biol., 425, 4820-4836.
[Xing 2008] Xing, G.; Kirouac, K.; Shin, Y.J.; Bell, S.D.; Ling, H. Structural insight into recruitment of translesion DNA polymerase Dpo4 to sliding clamp PCNA (2008), Mol. Microbiol., 71, 678-691.
[Trincao 2004] Trincao, J.; Johnson, R.E.; Wolfle, W.T.; Escalante, C.R.; Prakash, S.; Prakash, L.; Aggarwal, A.K. Dpo4 is hindered in extending a G.T mismatch by a reverse wobble (2004), Nat. Struct. Mol. Biol., 11, 457-462.
[Mikheikin 2009] Mikheikin, A.L.; Lin, H.K.; Mehta, P.; Jen-Jacobson, L.; Trakselis, M.A. A trimeric DNA polymerase complex increases the native replication processivity (2009), Nucleic Acids Res., 37, 7194-7205.
[Brenlla 2014] Brenlla, A.; Markiewicz, R.P.; Rueda, D.; Romano, L.J. Nucleotide selection by the Y-family DNA polymerase Dpo4 involves template translocation and misalignment (2014), Nucleic Acids Res., 42, 2555-2563.
[Johnson 2005] Johnson, R.E.; Prakash, L.; Prakash, S. Distinct mechanisms of cis-syn thymine dimer bypass by Dpo4 and DNA polymerase eta (2005), Proc. Natl. Acad. Sci. USA, 102, 12359-1236.
[Xu 2015] Xu, W.; Ouellette, A.M.; Wawrzak, Z.; Shriver, S.; Anderson, S.M.; Zhao, L. Kinetic and structural mechanisms of (5'S)-8,5'-cyclo-2'-deoxyguanosine-induced DNA replication stalling (2015), Biochemistry, 54, 639-651.